MNXR191710: reaction in the MetaNetX namespace

Reaction: benzoyl-CoA (MNXM1363941) + a reduced flavin (MNXM728238) + O2 (MNXM735438) = 2-hydroxybenzoyl-CoA (MNXM1364304) + an oxidized flavin (MNXM729100) + H2O (WATER)
Not balanced or not checked.
Compounds:
- benzoyl-CoA (MNXM1363941; chebi:57369), C28H36N7O17P3S, charge -4, SMILES CC(C)(COP(=O)([O-])OP(=O)([O-])OC[C@H]1O[C@@H](N2C=NC3=C2N=CN=C3N)[C@H](O)[C@@H]1OP(=O)([O-])[O-])[C@@H](O)C(=O)NCCC(=O)NCCSC(=O)C1=CC=CC=C1
- a reduced flavin (MNXM728238; chebi:62787), C12H11N4O2*, charge 0, SMILES [*]N1C2=CC(C)=C(C)C=C2NC2=C1NC(=O)NC2=O
- O2 (MNXM735438; chebi:15379), O2, charge 0, SMILES O=O
- 2-hydroxybenzoyl-CoA (MNXM1364304; chebi:67148), C28H36N7O18P3S, charge -4, SMILES CC(C)(COP(=O)([O-])OP(=O)([O-])OC[C@H]1O[C@@H](N2C=NC3=C2N=CN=C3N)[C@H](O)[C@@H]1OP(=O)([O-])[O-])[C@@H](O)C(=O)NCCC(=O)NCCSC(=O)C1=C(O)C=CC=C1
- an oxidized flavin (MNXM729100; chebi:60531), C12H8N4O2*, charge -1, SMILES [*]N1C2=CC(C)=C(C)C=C2N=C2C(=O)[N-]C(=O)N=C21
- H2O (WATER; mnx:WATER), H2O, charge 0, SMILES [H]O[H]
EC numbers: 1.14.14

The same reaction in each source database:
- MetaCyc RXN-2008: benzoyl-CoA + dioxygen + a reduced [NADPH-hemoprotein reductase] => salicyl-CoA + H2O + an oxidized [NADPH-hemoprotein reductase]
